Organism: Homo sapiens

## Subunits
Epidermal growth factor receptor substrate 15 (EPS15, UniProt P42566). Involved in cell growth regulation. May be involved in the regulation of mitogenic signals and control of cell proliferation. Involved in the internalization of ligand-inducible receptors of the receptor tyrosine kinase (RTK) type, in particular EGFR. Plays a role in the assembly of clathrin-coated pits (CCPs). Acts as a clathrin adapter required for post-Golgi trafficking. Seems to be involved in CCPs maturation including invagination or budding. Involved in endocytosis of integrin beta-1 (ITGB1) and transferrin receptor (TFR); internalization of ITGB1 as DAB2-dependent cargo but not TFR seems to require association with DAB2.
Stonin-2 (STON2, UniProt Q8WXE9). Adapter protein involved in endocytic machinery. Involved in the synaptic vesicle recycling. May facilitate clathrin-coated vesicle uncoating.

Enzyme or complex: Eps15-stonin2 complex